Ligand: LAMA3
Organism: Homo sapiens
Protein name: Laminin subunit alpha-3

Receptors in cell-cell communication lists:
1. SDC2 (Syndecan-2): listed by Baccin 2019 (via LIANA), CellTalkDB, Cellinker (via LIANA), ConnectomeDB2025, EMBRACE (via LIANA), LIANA consensus, LRdb, NicheNet v2, OmniPath ligrecextra, Ramilowski 2015, connectomeDB2020, iTALK; secreted ligand; literature supported; PMID 11373281
2. ITGA3 (Integrin alpha-3): listed by CellTalkDB, ConnectomeDB2025, LRdb, NicheNet v2, OmniPath ligrecextra; stimulation; PMID 32196115, 16413178, 16571677, 23236172
3. ITGA3+ITGB1: listed by CellChatDB (via LIANA), CellChatDB v2, CellPhoneDB (via LIANA), LIANA consensus, OmniPath ligrecextra; LAMININ signalling; ecm-receptor; KEGG: hsa04512
4. ITGB1 (Integrin beta-1): listed by CellTalkDB, ConnectomeDB2025, LRdb, NicheNet v2, OmniPath ligrecextra; stimulation; PMID 32196115, 12123670, 16413178, 2032285
5. ITGB4 (Integrin beta-4): listed by CellTalkDB, ConnectomeDB2025, LRdb, NicheNet v2, OmniPath ligrecextra; stimulation; PMID 32196115, 16413178, 16571677, 8143784, 12867433
6. CD44 (CD44 antigen): listed by CellChatDB (via LIANA), CellChatDB v2, LIANA consensus, OmniPath ligrecextra; LAMININ signalling; ecm-receptor; KEGG: hsa04512; stimulation
7. DAG1 (Dystroglycan 1): listed by CellChatDB (via LIANA), CellChatDB v2, LIANA consensus, OmniPath ligrecextra; LAMININ signalling; ecm-receptor; KEGG: hsa04512; stimulation
8. ITGA2+ITGB1: listed by CellChatDB (via LIANA), CellChatDB v2, LIANA consensus, OmniPath ligrecextra; LAMININ signalling; ecm-receptor; KEGG: hsa04512
9. ITGA6+ITGB1: listed by CellChatDB (via LIANA), CellChatDB v2, LIANA consensus, OmniPath ligrecextra; LAMININ signalling; ecm-receptor; KEGG: hsa04512
10. ITGA6+ITGB4: listed by CellChatDB (via LIANA), CellChatDB v2, LIANA consensus, OmniPath ligrecextra; LAMININ signalling; ecm-receptor; KEGG: hsa04512
11. ITGA7+ITGB1: listed by CellChatDB (via LIANA), CellChatDB v2, LIANA consensus, OmniPath ligrecextra; LAMININ signalling; ecm-receptor; KEGG: hsa04512
12. ITGA9+ITGB1: listed by CellChatDB (via LIANA), CellChatDB v2, LIANA consensus, OmniPath ligrecextra; LAMININ signalling; ecm-receptor; KEGG: hsa04512
13. ITGAV+ITGB8: listed by CellChatDB (via LIANA), CellChatDB v2, LIANA consensus, OmniPath ligrecextra; LAMININ signalling; ecm-receptor; KEGG: hsa04512
14. SV2A (Synaptic vesicle glycoprotein 2A): listed by CellChatDB (via LIANA), CellChatDB v2, OmniPath ligrecextra; LAMININ signalling; ecm-receptor; KEGG: hsa04512; stimulation
15. SV2B (Synaptic vesicle glycoprotein 2B): listed by CellChatDB (via LIANA), CellChatDB v2, OmniPath ligrecextra; LAMININ signalling; ecm-receptor; KEGG: hsa04512; stimulation
16. SV2C (Synaptic vesicle glycoprotein 2C): listed by CellChatDB (via LIANA), CellChatDB v2, OmniPath ligrecextra; LAMININ signalling; ecm-receptor; KEGG: hsa04512; stimulation
17. ITGA1+ITGB1: listed by CellChatDB (via LIANA), CellChatDB v2; LAMININ signalling; ecm-receptor; KEGG: hsa04512
18. ITGA6 (Integrin alpha-6): listed by ConnectomeDB2025, NicheNet v2; PMID 12123670, 16413178
19. ITGB1+ITGA3: listed by CellPhoneDB v5; Adhesion by Laminin; ligand-receptor
20. SDC4 (Syndecan-4): listed by ConnectomeDB2025; PMID 11373281